# EHLTING_HORMONE_4H_DBM-FEEDING_DN

Organism: Arabidopsis thaliana
Source: PlantGSEA

Downwnregulated by 4hr hormone related genes affected by DBM feeding. (TableS2a PubmedID:18400103)

Genes (52):
- AAO2 (aldehyde oxidase 2)
- AILP1 (aluminum induced protein with YGL and LRDR motifs)
- AT1G17345 (SAUR-like auxin-responsive protein family)
- AT1G29420 (SAUR-like auxin-responsive protein family)
- AT1G29430 (SAUR-like auxin-responsive protein family)
- AT1G29450 (SAUR-like auxin-responsive protein family)
- AT1G29460 (SAUR-like auxin-responsive protein family)
- AT1G55880 (Pyridoxal-5'-phosphate-dependent enzyme family protein)
- AT1G72430 (SAUR-like auxin-responsive protein family)
- AT2G18010 (SAUR-like auxin-responsive protein family)
- AT2G18420 (Gibberellin-regulated family protein)
- AT2G21200 (SAUR-like auxin-responsive protein family)
- AT2G21220 (SAUR-like auxin-responsive protein family)
- AT2G25450 (2-oxoglutarate (2OG) and Fe(II)-dependent oxygenase superfamily protein)
- AT2G30840 (2-oxoglutarate (2OG) and Fe(II)-dependent oxygenase superfamily protein)
- AT3G12830 (SAUR-like auxin-responsive protein family)
- AT4G22620 (SAUR-like auxin-responsive protein family)
- AT4G34760 (SAUR-like auxin-responsive protein family)
- AT4G34770 (SAUR-like auxin-responsive protein family)
- AT4G34790 (SAUR-like auxin-responsive protein family)
- AT4G34810 (SAUR-like auxin-responsive protein family)
- AT4G38840 (SAUR-like auxin-responsive protein family)
- AT4G38860 (SAUR-like auxin-responsive protein family)
- BZR1 (Brassinosteroid signaling positive regulator (BZR1) family protein)
- CIPK20 (CBL-interacting protein kinase 20)
- CKX2 (cytokinin oxidase 2)
- CKX4 (cytokinin oxidase 4)
- GAI (GRAS family transcription factor family protein)
- GASA4 (GAST1 protein homolog 4)
- GASA6 (Gibberellin-regulated family protein)
- GH3.17 (Auxin-responsive GH3 family protein)
- IAA11 (indole-3-acetic acid inducible 11)
- IAA19 (indole-3-acetic acid inducible 19)
- IAA29 (indole-3-acetic acid inducible 29)
- NHL25 (NDR1/HIN1-like 25)
- OBP1 (OBF binding protein 1)
- PIN3 (Auxin efflux carrier family protein)
- PIN4 (Auxin efflux carrier family protein)
- PR1 (pathogenesis-related protein 1)
- PR4 (pathogenesis-related 4)
- PRB1 (basic pathogenesis-related protein 1)
- RR16 (response regulator 16)
- RR5 (response regulator 5)
- SAUR19 (SAUR-like auxin-responsive protein family)
- SAUR22 (SAUR-like auxin-responsive protein family)
- SAUR24 (SAUR-like auxin-responsive protein family)
- SAUR27 (SAUR-like auxin-responsive protein family)
- SAUR28 (SAUR-like auxin-responsive protein family)
- SAUR36 (SAUR-like auxin-responsive protein family)
- SAUR63 (SAUR-like auxin-responsive protein family)
- STY1 (Lateral root primordium (LRP) protein-like protein)
- XTH4 (xyloglucan endotransglucosylase/hydrolase 4)

Collection: Literature
